alpha-dystroglycan beta1,4-xylosyltransferase
EC 2.4.2.61
Class: Transferases > Glycosyltransferases > Pentosyltransferases
Systematic name: UDP-alpha-D-xylose:3-O-[Rib-ol-P-Rib-ol-P-3-beta-D-GalNAc-(1->3)-beta-D-GlcNAc-(1->4)-O-6-P-alpha-D-Man]-Ser/Thr-[protein] xylosyltransferase
Also called: TMEM5 (gene name)

## Reaction
* UDP-alpha-D-xylose + 3-O-[Rib-ol-P-Rib-ol-P-3-beta-D-GalNAc-(1->3)-beta-D-GlcNAc-(1->4)-O-6-P-alpha-D-Man]-Ser/Thr-[protein] = UDP + 3-O-[beta-D-Xyl-(1->4)-Rib-ol-P-Rib-ol-P-3-beta-D-GalNAc-(1->3)-beta-D-GlcNAc-(1->4)-O-6-P-alpha-D-Man]-Ser/Thr-[protein]

## Reactions in KEGG
* UDP-D-xylose + G13094 <=> UDP + G13095 (R12244)

## Substrates
* UDP-alpha-D-xylose; 3-O-[Rib-ol-P-Rib-ol-P-3-beta-D-GalNAc-(1->3)-beta-D-GlcNAc-(1->4)-O-6-P-alpha-D-Man]-Ser/Thr-[protein]

## Products
* UDP; 3-O-[beta-D-Xyl-(1->4)-Rib-ol-P-Rib-ol-P-3-beta-D-GalNAc-(1->3)-beta-D-GlcNAc-(1->4)-O-6-P-alpha-D-Man]-Ser/Thr-[protein]

## Pathways
* Mannose type O-glycan biosynthesis (map00515)
* Metabolic pathways (map01100)

## Comment
* This eukaryotic enzyme catalyses a step in the biosynthesis of the glycan moiety of the membrane protein alpha-dystroglycan. It is specific for the second ribitol 5-phosphate in the nascent glycan chain as acceptor.

## Orthologs
* alpha-dystroglycan beta1,4-xylosyltransferase (TMEM5, RXYLT1, K21052): human RXYLT1

## History
* EC 2.4.2.61 created 2018

## References
* Vuillaumier-Barrot S et al. Identification of mutations in TMEM5 and ISPD as a cause of severe cobblestone lissencephaly. Am J Hum Genet 91:1135-43 (2012) PMID:23217329
* Manya H et al. The Muscular Dystrophy Gene TMEM5 Encodes a Ribitol beta1,4-Xylosyltransferase Required for the Functional Glycosylation of Dystroglycan. J Biol Chem 291:24618-24627 (2016) PMID:27733679
